Organism: Homo sapiens
Source: PanglaoDB, cell type

Members (14):
1. AQP4, ASAP3, ATP4B, BMI1, CD24, HAMP, HDC, HIP1R, KCNE2, KCNQ1, PODXL, PTCH1, SHH, SLC12A6

Category: Parietal cells